Kinetic measurements of one enzymatic reaction
Triticum aestivum: With 2-oxoglutarate as one donor, and incorporation of one atom of oxygen into each donor (EC 1.14.11), GA20ox1D (O04705). Source: Function and transcript analysis of gibberellin-biosynthetic enzymes in wheat (PMID 16160850).
  forward direction; rate law Michaelis-Menten; recombinant; pH 7.5; Km(Gibberellin A15) 3.67e-07 M, Vmax 1.9e-07 M s^-1

Reaction: O2 + 2-Oxoglutarate + Gibberellin A15 <-> H2O + CO2 + Succinate + Gibberellin A24 (SABIO-RK)